Regulation of the TGFB–BMP receptor complexes by reversible ubiquitylation
Regulation of the transforming growth factor β pathway by reversible ubiquitylation. Mazin A. Al-Salihi, et al. Open Biol. 2012 May;2(5):120082. PMC3376735, Figure 2

Regulation of the TGFβ–BMP receptor complexes by reversible ubiquitylation. Sketch of how reversible ubiquitylation of the receptor complexes may regulate pathway signalling. Detailed description is covered in the text.

Automatic matches of the figure's words to Homo sapiens gene names (unchecked): WWP1, SMURF1, NEDD4L, USP15
